# MIB1
Type: protein
Organism: Homo sapiens
Identifier: Q86YT6
Protein name: E3 ubiquitin-protein ligase MIB1

Targets:
- MIB1 destabilizes DAPK1 by polyubiquitination. PMID 12351649
- MIB1 destabilizes MIB1 by polyubiquitination. PMID 12351649
- MIB1 destabilizes SMN1 by polyubiquitination. PMID 23615451
- MIB1 up-regulates the activity of DLL1 by ubiquitination. PMID 16140393
- MIB1 up-regulates the activity of DLL3 by ubiquitination. PMID 16140393
- MIB1 up-regulates the activity of DLL4 by ubiquitination. PMID 16140393
- MIB1 up-regulates the activity of JAG1 by ubiquitination. PMID 18043734, PMID 12530964
- MIB1 destabilizes BLM by ubiquitination. PMID 24239288
- MIB1 down-regulates CEP131 by ubiquitination. PMID 24121310
- MIB1 destabilizes KIAA0586 by ubiquitination. PMID 27146717
- MIB1 down-regulates PCM1 by ubiquitination. PMID 24121310
- MIB1 down-regulates RYK by ubiquitination. PMID 21875946
- MIB1 destabilizes SMN1 by ubiquitination. PMID 23615451
- MIB1 destabilizes SNRPN by ubiquitination. PMID 23615451